DTTP biosynthesis in Vaccinia virus (strain Ankara) (VACV)

Class: Pyrimidine metabolism

Member: Thymidylate kinase, gene TMK (MVA161R), UniProt Q76RA8, EC 2.7.4.9
  dTMP + ATP = dTDP + ADP [RHEA:13517]
